Pathway: Purine metabolism
Organism: Cyanophage S-2L (Cyanobacteria phage S-2L)

Class: Purine metabolism

Member: dATP/dGTP diphosphohydrolase, gene S2L_23, UniProt A0A7U3TBV3, EC 3.6.1.9
  dGTP + H2O = dGMP + diphosphate + H(+) [RHEA:28362]
  dATP + H2O = dAMP + diphosphate + H(+) [RHEA:28334]
  Cofactors: Co(2+)
  Function: Catalyzes the hydrolysis of dGTP into dGMP, which is needed among other for the first step of biosynthesis of dZTP (2-amino-2'-deoxyadenosine-5'-triphosphate).
  Evidence for the pathway: by similarity
Member: N6-succino-2-amino-2'-deoxyadenylate synthase, gene purZ, UniProt A0A7U3TBV6, EC 6.3.4.25
  dGMP + L-aspartate + ATP => (2S)-2-amino-2'-deoxyadenylo-succinate + ADP + phosphate + 2 H(+) [RHEA:67628] PMID:33926955
  Cofactors: Mg(2+)
  Function: Involved in the synthesis of the atypical nucleotide dZTP (2-amino-2'-deoxyadenosine-5'-triphosphate) (PubMed:33926955). Catalyzes the condensation of aspartate with deoxyguanylate into dSMP (N6-succino-2-amino-2'-deoxyadenylate), which undergoes defumarylation and phosphorylation respectively by host PurB and guanylate/nucleoside diphosphate kinases to give dZTP (PubMed:33926955). dZTP is integrated into the viral genome instead of adenine by the viral DNA polymerase. This Z-base probably completely replaces adenosine and forms a triple bond to the opposite T-base (PubMed:33926955). The resulting non-standard viral DNA is called Z-genome (PubMed:33926955). The chemically modified DNA is probably harder for the host bacteria to digest with nucleases or restriction enzymes (Probable).
  Evidence for the pathway: experimental (PMID:33926955)
